Activation, MTTP
Key event 879, AOP-Wiki

Level of organisation: Cellular
Cell type: hepatocyte
Component: process signaling (GO:0023052), object microsomal triglyceride transfer protein large subunit MTTP (PR:000003392), action increased

Part of:
- NFE2L2/FXR activation leading to hepatic steatosis (AOP 61, as key event)